B1AYH7
Organism: Mus musculus

Receptors in cell-cell communication lists:
- Ifnar1 (Interferon alpha/beta receptor 1): listed by OmniPath ligrecextra; stimulation; PMID 21856167, 8181059, 1834641, 17174979, 7623815, 11698684, 7592797, 21854986, 7932753, 23331499, 9334213
- Ifnar2 (Interferon alpha/beta receptor 2): listed by OmniPath ligrecextra; stimulation; PMID 10984492, 10395669, 10339405, 11278538, 21856167, 11888273, 17001036, 17174979, 21854986, 7623815, 11698684, 8969169, 20496919, 8181059, 21819146, 18027911, 23331499